POLI (DNA polymerase iota)
Homo sapiens, PhosphoSitePlus regulatory sites

Protein type: DNA repair, damage; EC 2.7.7.7; Transferase
UniProt: Q9UNA4

Modified sites with a known effect (16):
- K78 ubiquitylation: SNPELKDkPLGVQQK | domain IMS | function: protein degradation | PMID 26370087
- K112 ubiquitylation: NVRDAKEkCPQLVLV | domain IMS | function: protein degradation | PMID 26370087
- K273 ubiquitylation: GIGYKTAkCLEALGI | function: protein degradation | PMID 26370087
- K296 ubiquitylation: FSPKILEkELGISVA | function: protein degradation | PMID 26370087
- K308 ubiquitylation: SVAQRIQkLSFGEDN | function: protein degradation | PMID 26370087
- K334 ubiquitylation: FSEEDSFkKCSSEVE | domain IMS_C | function: protein degradation | PMID 26370087
- K335 ubiquitylation: SEEDSFKkCSSEVEA | domain IMS_C | function: protein degradation | PMID 26370087
- K345 ubiquitylation: SEVEAKNkIEELLAS | domain IMS_C | function: protein degradation | PMID 26370087
- K511 ubiquitylation: LDTTNFSkEKDINEF | function: protein degradation | PMID 26370087
- K513 ubiquitylation: TTNFSKEkDINEFPL | function: protein degradation | PMID 26370087
- K533 ubiquitylation: GVDQEVFkQLPVDIQ | function: protein degradation | PMID 26370087
- K547 ubiquitylation: QEEILSGkSREKFQG | function: protein degradation | PMID 26370087
- K551 ubiquitylation: LSGKSREkFQGKGSV | function: protein degradation | PMID 26370087
- K555 ubiquitylation: SREKFQGkGSVSCPL | function: protein degradation | PMID 26370087
- K574 ubiquitylation: GVLSFFSkKQMQDIP | function: protein degradation | PMID 26370087
- K729 ubiquitylation: KELLAEWkRAGSDFH | function: protein degradation | PMID 26370087
